Aurora-A expressing tumour cells are deficient for homology-directed DNA double strand-break repair and sensitive to PARP inhibition
Aurora-A expressing tumour cells are deficient for homology-directed DNA double strand-break repair and sensitive to PARP inhibition. Tony Sourisseau, et al. EMBO Mol Med. 2010 Apr;2(4):130-142. PMC3377280, F7

During the S and G2 phases of the cell cycle, HR is the preferred pathway to repair DSBs. Activated CHK1 stimulates repair by phosphorylating the RAD51 recombinase, while stalling the cell cycle by keeping CDK1 inactive. CDK1 inactivation is mediated by a number of pathways, including inactivation of CDC25 phosphatases and Wee1 kinase by CHK1.High levels of Aurora-A result in constitutive activation of the PLK1 kinase. Claspin is degraded upon phosphorylation by PLK1, an event normally restricted to the G2 checkpoint recovery phase. The inactivation of CHK1 that ensues weakens the response of HR protein, such as RAD51 accumulation to the DSBs. Consequently, DNA is repaired by the constitutively operative NHEJ pathway. The shortening of the cell cycle arrest observed in Aurora-A overexpressing cells after irradiation might be a result of both the activation of a faster DNA repair process, such as the NHEJ pathway and the stimulation of CDK1.

Possible Homo sapiens genes, matched automatically to the figure's text: PLK1, RAD51, WEE1, CDK1
Possible Mus musculus genes, matched automatically to the figure's text: Plk1, Rad51, Wee1, Cdk1
